MRPL54: pathway-derived functional interactions
Reactome functional interaction network. Organism: Homo sapiens.

MRPL54 is acted on by [catalysis, same complex, shared input] AURKAIP1, CHCHD1, DAP3, ERAL1, KGD4, MRPS10, MRPS11, MRPS12, MRPS14, MRPS15, MRPS16, MRPS17, MRPS18A, MRPS18B, MRPS18C, MRPS2, MRPS21, MRPS22, MRPS23, MRPS24, MRPS25, MRPS26, MRPS27, MRPS28, MRPS30, MRPS31, MRPS33, MRPS34, MRPS35, MRPS5, MRPS6, MRPS7, MRPS9, PTCD3.
MRPL54 is acted on by [catalysis, shared input] MTIF2, MTIF3.
MRPL54 is functionally linked, without direction, to [same complex, shared input] GFM1, GFM2, MRPL58, MRRF, MTRF1L, TUFM.
MRPL54 is functionally linked, without direction, to [same complex] GADD45GIP1, MRPL1, MRPL10, MRPL11, MRPL12, MRPL13, MRPL14, MRPL15, MRPL16, MRPL17, MRPL18, MRPL19, MRPL2, MRPL20, MRPL21, MRPL22, MRPL23, MRPL24, MRPL27, MRPL28, MRPL3, MRPL30, MRPL32, MRPL33, MRPL34, MRPL35, MRPL36, MRPL37, MRPL38, MRPL39, MRPL4, MRPL40, MRPL41, MRPL42, MRPL43, MRPL44, MRPL45, MRPL46, MRPL47, MRPL48, MRPL49, MRPL50, MRPL51, MRPL52, MRPL53, MRPL55, MRPL57, MRPL9, OXA1L.